Curated chemical-gene interactions, Comparative Toxicogenomics Database (part 4 of 8)
Organism: Homo sapiens

- [Estradiol co-treated with the compound] results in increased expression of GGTA1 mRNA (PMID 20660070)
- Mifepristone inhibits the reaction [the compound affects the expression of GGTA1 mRNA] (PMID 22414680)
- [the compound co-treated with Estradiol] results in increased secretion of GH1 protein (PMID 15772906)
- [Estradiol co-treated with the compound] results in decreased expression of GJA4 mRNA (PMID 20660070)
- [the compound co-treated with Estradiol] results in decreased expression of GJA4 mRNA (PMID 17404688)
- [Estradiol co-treated with the compound] results in increased expression of GJB2 mRNA (PMID 20660070)
- [Estradiol co-treated with the compound] results in decreased expression of GLIPR1 mRNA (PMID 20660070)
- [Estradiol co-treated with the compound] results in increased expression of GLTP mRNA (PMID 20660070)
- [the compound co-treated with Estradiol] results in increased expression of GLYAT mRNA (PMID 17404688)
- Cholesterol inhibits the reaction [the compound results in decreased expression of GNAI3 protein] (PMID 19221014)
- Cholesterol inhibits the reaction [the compound results in increased expression of GNAS protein] (PMID 19221014)
- [Estradiol co-treated with the compound] results in increased expression of GNG11 mRNA (PMID 20660070)
- [Estradiol co-treated with the compound] results in decreased expression of GNG2 mRNA (PMID 20660070)
- [Estradiol co-treated with the compound] results in decreased expression of GNG4 mRNA (PMID 20660070)
- [Estradiol co-treated with the compound] results in decreased expression of GNL2 mRNA (PMID 21453500)
- GNRH1 protein results in decreased abundance of the compound (PMID 19261682)
- [the compound co-treated with Estradiol] results in increased secretion of GNRH1 protein (PMID 10566683)
- Tamoxifen inhibits the reaction [[the compound co-treated with Estradiol] results in increased secretion of GNRH1 protein] (PMID 10566683)
- [Estradiol co-treated with the compound] results in increased expression of GOT1 mRNA (PMID 20660070)
- [Estradiol co-treated with the compound] results in increased expression of GPD1L mRNA (PMID 20660070)
- [the compound co-treated with Estradiol] results in increased expression of GPD1L mRNA (PMID 17404688)
- [Estradiol co-treated with the compound] results in decreased expression of GPR155 mRNA (PMID 20660070)
- [the compound co-treated with Estradiol] results in decreased expression of GPR17 mRNA (PMID 17404688)
- [Estradiol co-treated with the compound] results in decreased expression of GPRC5A mRNA (PMID 20660070)
- [Estradiol co-treated with the compound] results in decreased expression of GPRC5B mRNA (PMID 20660070)
- [the compound co-treated with Estradiol] results in decreased expression of GPX2 mRNA (PMID 17404688)
- Fulvestrant inhibits the reaction [the compound results in increased expression of GREB1 mRNA] (PMID 33405908)
- [the compound co-treated with Estradiol] results in increased expression of GREB1 mRNA (PMID 17404688)
- [the compound co-treated with Estradiol] results in decreased expression of GREM1 mRNA (PMID 17404688)
- [Estradiol co-treated with the compound] results in increased expression of GRHL1 mRNA (PMID 20660070)
- NR3C1 protein inhibits the reaction [[the compound co-treated with 8-Bromo Cyclic Adenosine Monophosphate co-treated with Estradiol] results in decreased expression of GRIA1 mRNA] (PMID 23275455)
- NR3C2 protein promotes the reaction [[the compound co-treated with 8-Bromo Cyclic Adenosine Monophosphate co-treated with Estradiol] results in decreased expression of GRIA1 mRNA] (PMID 23275455)
- [the compound co-treated with 8-Bromo Cyclic Adenosine Monophosphate co-treated with Estradiol] results in decreased expression of GRIA1 mRNA (PMID 23275455)
- [Estradiol co-treated with the compound] results in decreased expression of GSDME mRNA (PMID 20660070)
- Mifepristone inhibits the reaction [the compound results in increased phosphorylation of GSK3B protein] (PMID 16882987)
- GSTA1 protein results in increased chemical synthesis of the compound (PMID 23650189)
- GSTA3 protein affects the reaction [Colforsin results in increased chemical synthesis of the compound] (PMID 18426392)
- GSTA3 protein results in increased chemical synthesis of the compound (PMID 23650189)
- [the compound co-treated with Estradiol] results in decreased expression of GSTT1 mRNA (PMID 17404688)
- [the compound co-treated with Estradiol] results in increased expression of H1-2 mRNA (PMID 17404688)
- [the compound co-treated with Estradiol] results in decreased expression of H2AZ2 mRNA (PMID 17404688)
- [the compound co-treated with Estradiol] results in increased expression of H2BC10 mRNA (PMID 17404688)
- [the compound co-treated with Estradiol] results in increased expression of H2BC12L mRNA (PMID 17404688)
- [the compound co-treated with Estradiol] results in increased expression of H2BC5 mRNA (PMID 17404688)
- [the compound co-treated with Estradiol] results in increased expression of H2BC9 mRNA (PMID 17404688)
- [Estradiol co-treated with the compound] results in decreased expression of H2BW2 mRNA (PMID 20660070)
- benzyloxycarbonylleucyl-leucyl-leucine aldehyde inhibits the reaction [the compound results in increased acetylation of H4C16 protein] (PMID 15857753)
- [the compound co-treated with Estradiol] results in decreased expression of HABP2 mRNA (PMID 17404688)
- [Estradiol co-treated with the compound] results in increased expression of HACD1 mRNA (PMID 20660070)
- [Estradiol co-treated with the compound] results in increased expression of HACD4 mRNA (PMID 20660070)
- [Estradiol co-treated with the compound] results in increased expression of HADH mRNA (PMID 20660070)
- [the compound co-treated with Estradiol] results in increased expression of HAND2 mRNA (PMID 17404688)
- [Estradiol co-treated with the compound] results in increased expression of HAND2-AS1 mRNA (PMID 20660070)
- [the compound co-treated with Estradiol] results in decreased expression of HAS1 mRNA (PMID 20226447)
- [Estradiol co-treated with the compound] results in decreased expression of HAS3 mRNA (PMID 20660070)
- [the compound co-treated with Estradiol] results in increased expression of HBA1 mRNA (PMID 17404688)
- [the compound co-treated with Estradiol] results in increased expression of HBA2 mRNA (PMID 17404688)
- [the compound co-treated with Estradiol] results in increased expression of HBB mRNA (PMID 17404688)
- [the compound co-treated with Estradiol] results in increased expression of HBD mRNA (PMID 17404688)
- [the compound co-treated with Estradiol] results in increased expression of HBG1 mRNA (PMID 17404688)
- [the compound co-treated with Estradiol] results in increased expression of HBG2 mRNA (PMID 17404688)
- [the compound co-treated with Estradiol] results in increased expression of HCAR3 mRNA (PMID 17404688)
- [Estradiol co-treated with the compound] results in decreased expression of HEG1 mRNA (PMID 20660070)
- [Estradiol co-treated with the compound] results in decreased expression of HES1 mRNA (PMID 20660070)
- [Estradiol co-treated with the compound] results in increased expression of HGD mRNA (PMID 20660070)
- [Estradiol co-treated with the compound] results in decreased expression of HGF mRNA (PMID 20660070)
- [the compound co-treated with Estradiol] results in decreased expression of HGF mRNA (PMID 17404688)
- [Estradiol co-treated with the compound] results in increased expression of HIBCH mRNA (PMID 20660070)
- [the compound co-treated with TGFB1 protein] results in increased expression of HIC1 mRNA (PMID 21768398)
- [Estradiol co-treated with the compound] results in decreased expression of HIPK2 mRNA (PMID 20660070)
- [Estradiol co-treated with the compound] results in decreased expression of HLA-DRA mRNA (PMID 20660070)
- [Estradiol co-treated with the compound] results in decreased expression of HLA-DRB1 mRNA (PMID 20660070)
- [the compound co-treated with Estradiol] results in decreased expression of HLA-DRB3 mRNA (PMID 17404688)
- Mifepristone inhibits the reaction [the compound results in increased expression of HLA-E mRNA] (PMID 22490650)
- Mifepristone inhibits the reaction [the compound results in increased expression of HLA-F mRNA] (PMID 22490650)
- Mifepristone inhibits the reaction [the compound results in increased expression of HLA-G mRNA] (PMID 16210391, 22490650)
- Mifepristone inhibits the reaction [the compound results in increased expression of HLA-G protein] (PMID 16210391)
- 4-(2-aminoethyl)benzenesulfonylfluoride inhibits the reaction [[Estradiol co-treated with the compound] results in decreased expression of HMGA1 mRNA] (PMID 20660070)
- [Estradiol co-treated with the compound] results in decreased expression of HMGA1 mRNA (PMID 20660070)
- N-(2(R)-2-(hydroxamidocarbonylmethyl)-4-methylpentanoyl)-L-tryptophan methylamide inhibits the reaction [[Estradiol co-treated with the compound] results in decreased expression of HMGA1 mRNA] (PMID 20660070)
- pepstatin inhibits the reaction [[Estradiol co-treated with the compound] results in decreased expression of HMGA1 mRNA] (PMID 20660070)
- the compound inhibits the reaction [[Lipopolysaccharides co-treated with HMGB1 protein] results in increased expression of IL6 protein] (PMID 22014880)
- the compound inhibits the reaction [[Lipopolysaccharides co-treated with HMGB1 protein] results in increased expression of TLR4 mRNA] (PMID 22014880)
- [the compound co-treated with Estradiol] results in decreased expression of HMOX1 mRNA (PMID 17404688)
- the compound inhibits the reaction [6-(4-chlorophenyl)imidazo(2,1-b)(1,3)thiazole-5-carbaldehyde O-(3,4-dichlorobenzyl)oxime inhibits the reaction [HNF4A protein binds to PCK1 promoter]] (PMID 21768169)
- the compound promotes the reaction [Estradiol inhibits the reaction [6-(4-chlorophenyl)imidazo(2,1-b)(1,3)thiazole-5-carbaldehyde O-(3,4-dichlorobenzyl)oxime inhibits the reaction [HNF4A protein binds to PCK1 promoter]]] (PMID 21768169)
- [Estradiol co-treated with the compound] results in decreased expression of HOMER3 mRNA (PMID 20660070)
- Copper promotes the reaction [[the compound co-treated with Estrogens] results in decreased expression of HOXA10 mRNA] (PMID 32004626)
- [the compound co-treated with Estrogens] results in decreased expression of HOXA10 mRNA (PMID 32004626)
- [the compound co-treated with Estradiol] results in decreased expression of HOXA11 mRNA (PMID 17404688)
- [Estradiol co-treated with the compound] results in increased expression of HP mRNA (PMID 20660070)
- [Estradiol co-treated with the compound] results in increased expression of HS3ST3B1 mRNA (PMID 20660070)
- [Estradiol co-treated with the compound] results in decreased expression of HS6ST2 mRNA (PMID 20660070)
- 4'-cyanobiphenyl-4-sulfonic acid (6-aminopyridin-2-yl)amide inhibits the reaction [[the compound co-treated with 8-Bromo Cyclic Adenosine Monophosphate] results in increased expression of HSD11B1 mRNA] (PMID 23275455)
- Hydrocortisone promotes the reaction [[the compound co-treated with 8-Bromo Cyclic Adenosine Monophosphate] results in increased expression of HSD11B1 mRNA] (PMID 23275455)
- [the compound co-treated with 8-Bromo Cyclic Adenosine Monophosphate co-treated with Estradiol] results in increased expression of HSD11B1 protein (PMID 23275455)
- [the compound co-treated with 8-Bromo Cyclic Adenosine Monophosphate] results in increased expression of HSD11B1 mRNA (PMID 23275455)
- the compound inhibits the reaction [HSD11B1 protein results in increased reduction of 4-(N-methyl-N-nitrosamino)-1-(3-pyridyl)-1-butanone] (PMID 28257955)
- benzyloxycarbonylleucyl-leucyl-leucine aldehyde inhibits the reaction [the compound results in increased expression of HSD11B2 mRNA] (PMID 15857753)
- [Estradiol co-treated with the compound] results in increased expression of HSD11B2 mRNA (PMID 20660070)
- Masoprocol inhibits the reaction [the compound results in decreased activity of HSD11B2 protein] (PMID 18032417)
- Mifepristone inhibits the reaction [the compound results in decreased activity of HSD11B2 protein] (PMID 18032417)
- Mifepristone inhibits the reaction [the compound results in decreased expression of HSD11B2 mRNA] (PMID 18032417)
- Mifepristone inhibits the reaction [the compound results in decreased expression of HSD11B2 protein] (PMID 18032417)
- [the compound co-treated with NAD] binds to HSD17B10 protein (PMID 25526675)
- [Estradiol co-treated with the compound] results in increased expression of HSD17B2 mRNA (PMID 20660070)
- [the compound co-treated with Estradiol] results in increased expression of HSD17B2 mRNA (PMID 17404688)
- HSD3B1 protein results in increased chemical synthesis of the compound (PMID 16054388)
- [the compound co-treated with Estradiol] results in increased expression of HSPA6 mRNA (PMID 17404688)
- [Estradiol co-treated with the compound] results in increased expression of HSPB8 mRNA (PMID 20660070)
- [Estradiol co-treated with the compound] results in decreased expression of ICAM1 protein (PMID 21242819)
- Mifepristone inhibits the reaction [the compound inhibits the reaction [Lipopolysaccharides results in increased expression of ICAM1 protein]] (PMID 15358673)
- MPO gene polymorphism affects the reaction [[Estradiol co-treated with the compound] results in decreased expression of ICAM1 protein] (PMID 21242819)
- Org 31710 inhibits the reaction [the compound inhibits the reaction [Lipopolysaccharides results in increased expression of ICAM1 protein]] (PMID 15358673)
- [the compound co-treated with Estradiol] results in increased expression of ICAM1 mRNA (PMID 20226447)
- the compound inhibits the reaction [Lipopolysaccharides results in increased expression of ICAM1 protein] (PMID 15358673)
- [Estradiol co-treated with the compound] results in decreased expression of ID2 mRNA (PMID 20660070)
- [Estradiol co-treated with the compound] results in decreased expression of ID4 mRNA (PMID 20660070)
- [Estradiol co-treated with the compound] results in increased expression of IDH1 mRNA (PMID 20660070)
- [Estradiol co-treated with the compound] results in decreased expression of IER3 mRNA (PMID 20660070)
- [the compound co-treated with Estradiol] results in increased expression of IFI44L mRNA (PMID 17404688)
- [the compound co-treated with TGFB1 protein] results in increased expression of IFIT3 mRNA (PMID 21768398)
- [the compound co-treated with Estradiol] inhibits the reaction [Vaccines, Virus-Like Particle results in increased expression of IFNG protein] (PMID 20130130)
- the compound inhibits the reaction [Vaccines, Virus-Like Particle results in increased expression of IFNG protein] (PMID 20130130)
- [Estradiol co-treated with the compound] results in increased secretion of IGF1 protein (PMID 15809018)
- IGF1 protein promotes the reaction [Bucladesine results in increased abundance of the compound] (PMID 22798350)
- IGF1 protein promotes the reaction [Colforsin results in increased abundance of the compound] (PMID 22798350)
- IGF1 protein results in increased abundance of the compound (PMID 19081562, 22798350, 23315983)
- Mifepristone inhibits the reaction [[Estradiol co-treated with the compound] results in increased secretion of IGF1 protein] (PMID 15809018)
- Mifepristone inhibits the reaction [the compound results in increased secretion of IGF1 protein] (PMID 15809018)
- NAMPT protein promotes the reaction [IGF1 protein results in increased abundance of the compound] (PMID 23315983)
- Tamoxifen inhibits the reaction [[Estradiol co-treated with the compound] results in increased secretion of IGF1 protein] (PMID 15809018)
- 4'-cyanobiphenyl-4-sulfonic acid (6-aminopyridin-2-yl)amide inhibits the reaction [the compound promotes the reaction [8-Bromo Cyclic Adenosine Monophosphate results in increased expression of IGFBP1 mRNA]] (PMID 23275455)
- [Cyclic AMP co-treated with Estradiol co-treated with the compound] results in increased expression of IGFBP1 mRNA (PMID 32446389)
- [Estradiol co-treated with the compound] results in increased expression of IGFBP1 mRNA (PMID 20085912)
- [Estradiol co-treated with the compound] results in increased secretion of IGFBP1 protein (PMID 20085912)
- Hydrocortisone promotes the reaction [the compound promotes the reaction [8-Bromo Cyclic Adenosine Monophosphate results in increased expression of IGFBP1 mRNA]] (PMID 23275455)
- Mifepristone inhibits the reaction [the compound results in increased secretion of IGFBP1 protein] (PMID 26604029)
- [the compound co-treated with bisphenol A] results in increased expression of IGFBP1 mRNA (PMID 26604029)
- [the compound co-treated with Estradiol] results in increased expression of IGFBP1 mRNA (PMID 17404688)
- [the compound co-treated with Triclosan] results in increased expression of IGFBP1 mRNA (PMID 26604029)
- the compound inhibits the reaction [Estradiol results in increased expression of IGFBP1 protein] (PMID 17484513)
- the compound promotes the reaction [8-Bromo Cyclic Adenosine Monophosphate results in increased expression of IGFBP1 mRNA] (PMID 23275455)
- the compound promotes the reaction [Triclosan results in increased secretion of IGFBP1 protein] (PMID 26604029)
- [Estradiol co-treated with the compound] results in increased secretion of IGFBP2 protein (PMID 15809018)
- [Estradiol co-treated with the compound] results in decreased expression of IGFBP3 mRNA (PMID 20660070)
- [Estradiol co-treated with the compound] results in decreased secretion of IGFBP3 protein (PMID 15809018)
- [the compound affects the activity of PGR protein alternative form] which affects the expression of IGFBP3 mRNA (PMID 15866122)
- [the compound co-treated with Estradiol] results in decreased expression of IGFBP3 mRNA (PMID 17404688)
- [Estradiol co-treated with the compound] results in decreased expression of IGFBP4 mRNA (PMID 20660070)
- [Estradiol co-treated with the compound] results in decreased expression of IGFBP5 mRNA (PMID 20660070)
- [Estradiol co-treated with the compound] results in decreased expression of IGKC mRNA (PMID 20660070)
- [the compound co-treated with Estradiol] results in decreased expression of IGLJ3 mRNA (PMID 17404688)
- [Estradiol co-treated with the compound] results in decreased expression of IHH mRNA (PMID 20660070)
- [the compound co-treated with Estradiol] promotes the reaction [Vaccines, Virus-Like Particle results in increased expression of IL10 protein] (PMID 20130130)
- the compound promotes the reaction [Vaccines, Virus-Like Particle results in increased expression of IL10 protein] (PMID 20130130)
- [Estradiol co-treated with the compound] results in decreased secretion of IL11 protein (PMID 20074812)
- IL11 protein promotes the reaction [[Estradiol co-treated with the compound] results in increased secretion of PRL protein] (PMID 20074812)
- IL11 protein promotes the reaction [INHBA protein promotes the reaction [[Estradiol co-treated with the compound] results in increased secretion of PRL protein]] (PMID 20074812)
- INHBA protein promotes the reaction [IL11 protein promotes the reaction [[Estradiol co-treated with the compound] results in increased secretion of PRL protein]] (PMID 20074812)
- [the compound co-treated with Estradiol] inhibits the reaction [Vaccines, Virus-Like Particle results in increased expression of [IL12A protein binds to IL12B protein]] (PMID 20130130)
- the compound inhibits the reaction [Vaccines, Virus-Like Particle results in increased expression of [IL12A protein binds to IL12B protein]] (PMID 20130130)
- the compound results in increased expression of [IL12A protein binds to IL12B protein] (PMID 20130130)
- 4-(2-aminoethyl)benzenesulfonylfluoride inhibits the reaction [[Estradiol co-treated with the compound] results in decreased expression of IL13RA2 mRNA] (PMID 20660070)
- [Estradiol co-treated with the compound] results in decreased expression of IL13RA2 mRNA (PMID 20660070)
- N-(2(R)-2-(hydroxamidocarbonylmethyl)-4-methylpentanoyl)-L-tryptophan methylamide inhibits the reaction [[Estradiol co-treated with the compound] results in decreased expression of IL13RA2 mRNA] (PMID 20660070)
- U 0126 promotes the reaction [[Estradiol co-treated with the compound] results in decreased expression of IL13RA2 mRNA] (PMID 20660070)
- [Estradiol co-treated with the compound] results in increased expression of IL15 mRNA (PMID 20660070)
- [the compound co-treated with Estradiol] results in increased expression of IL15 mRNA (PMID 18692832)
- [the compound co-treated with Estradiol] results in increased expression of IL15RA mRNA (PMID 18692832)
- [Estradiol co-treated with the compound] results in decreased expression of IL17RB mRNA (PMID 20660070)
- [Estradiol co-treated with the compound] results in decreased expression of IL17RD mRNA (PMID 20660070)
- [Estrogens co-treated with the compound co-treated with IL1B protein] results in increased expression of MMP14 mRNA (PMID 18570937)
- [Estrogens co-treated with the compound co-treated with IL1B protein] results in increased expression of MMP3 mRNA (PMID 18570937)
- [IL6 protein co-treated with IL1B protein co-treated with TNF protein] affects the susceptibility to [Testosterone co-treated with Estradiol co-treated with the compound] (PMID 20621171)
- [[IL6 protein co-treated with IL1B protein co-treated with TNF protein] affects the susceptibility to [Testosterone co-treated with Estradiol co-treated with the compound]] which affects the abundance of Lipids (PMID 20621171)
- [[IL6 protein co-treated with IL1B protein co-treated with TNF protein] affects the susceptibility to [Testosterone co-treated with Estradiol co-treated with the compound]] which affects the abundance of Reactive Oxygen Species (PMID 20621171)
- [the compound co-treated with IL1B protein] results in increased expression of INHBA mRNA (PMID 17636213)
- [the compound co-treated with IL1B protein] results in increased secretion of [INHBA protein binds to INHBA protein] (PMID 17636213)
- the compound inhibits the reaction [IL1B protein results in increased degradation of NFKBIA protein] (PMID 17437195)
- the compound inhibits the reaction [IL1B protein results in increased expression of MMP1 protein modified form] (PMID 22219637)
- the compound inhibits the reaction [IL1B protein results in increased expression of MMP2 protein modified form] (PMID 22219637)
- the compound inhibits the reaction [IL1B protein results in increased expression of MMP3 protein modified form] (PMID 22219637)
- the compound inhibits the reaction [IL1B protein results in increased expression of MMP9 protein modified form] (PMID 22219637)
- the compound inhibits the reaction [Vaccines, Virus-Like Particle results in increased expression of IL1B protein] (PMID 20130130)
- [Testosterone co-treated with Estradiol co-treated with the compound] affects the susceptibility to [IL6 protein co-treated with IL1B protein co-treated with TNF protein] (PMID 20621171)
- [[Testosterone co-treated with Estradiol co-treated with the compound] affects the susceptibility to [IL6 protein co-treated with IL1B protein co-treated with TNF protein]] which affects the abundance of Lipids (PMID 20621171)
- [[Testosterone co-treated with Estradiol co-treated with the compound] affects the susceptibility to [IL6 protein co-treated with IL1B protein co-treated with TNF protein]] which affects the abundance of Reactive Oxygen Species (PMID 20621171)
- [the compound co-treated with Estradiol] results in increased expression of IL1RL1 mRNA (PMID 17404688, 18692832)
- the compound promotes the reaction [IL2 protein results in increased phosphorylation of STAT5A protein] (PMID 21768398)
- the compound promotes the reaction [IL2 protein results in increased phosphorylation of STAT5B protein] (PMID 21768398)
- [Estradiol co-treated with the compound] results in increased expression of IL20RA mRNA (PMID 20660070)
- [the compound co-treated with Estradiol] results in increased expression of IL20RA mRNA (PMID 17404688)
- [the compound co-treated with Estradiol] results in decreased expression of IL24 mRNA (PMID 17404688)
- [the compound co-treated with Estradiol] results in decreased expression of IL2RB mRNA (PMID 17404688)
- [Estradiol co-treated with the compound] results in decreased expression of IL33 mRNA (PMID 20660070)
- [the compound co-treated with Estradiol] results in decreased expression of IL33 mRNA (PMID 17404688)
- [Estradiol co-treated with the compound] results in decreased expression of IL4R mRNA (PMID 20660070)
- the compound inhibits the reaction [IL6 protein results in increased phosphorylation of STAT3 protein] (PMID 21768398)
- the compound inhibits the reaction [lipopolysaccharide, Escherichia coli O111 B4 results in increased expression of IL6 mRNA] (PMID 22122352)
- the compound inhibits the reaction [lipopolysaccharide, Escherichia coli O111 B4 results in increased expression of IL6 protein] (PMID 22122352)
- the compound inhibits the reaction [Lipopolysaccharides results in increased expression of IL6 mRNA] (PMID 22314502)
- the compound inhibits the reaction [Lipopolysaccharides results in increased expression of IL6 protein] (PMID 22314502)
- the compound inhibits the reaction [Lipopolysaccharides results in increased secretion of IL6 protein] (PMID 17000234)
- [Proteoglycans co-treated with the compound] inhibits the reaction [Lipopolysaccharides results in increased expression of IL6 mRNA] (PMID 22314502)
- [Proteoglycans co-treated with the compound] inhibits the reaction [Lipopolysaccharides results in increased expression of IL6 protein] (PMID 22314502)
- [the compound co-treated with Estradiol] results in increased expression of IL6ST mRNA (PMID 17404688)
- 4-(2-aminoethyl)benzenesulfonylfluoride inhibits the reaction [[Estradiol co-treated with the compound] results in decreased expression of INHBA mRNA] (PMID 20660070)
- [Estradiol co-treated with the compound] results in decreased expression of INHBA mRNA (PMID 20660070)
- INHBA protein inhibits the reaction [Colforsin results in increased secretion of the compound] (PMID 18936084)
- INHBA protein promotes the reaction [[Estradiol co-treated with the compound] results in increased secretion of PRL protein] (PMID 20074812)
- INHBA protein results in decreased secretion of the compound (PMID 20660033)
- N-(2(R)-2-(hydroxamidocarbonylmethyl)-4-methylpentanoyl)-L-tryptophan methylamide inhibits the reaction [[Estradiol co-treated with the compound] results in decreased expression of INHBA mRNA] (PMID 20660070)
- pepstatin inhibits the reaction [[Estradiol co-treated with the compound] results in decreased expression of INHBA mRNA] (PMID 20660070)
- the compound results in increased secretion of [INHBA protein binds to INHBA protein] (PMID 17636213)
- the compound inhibits the reaction [Estradiol results in increased expression of INPP4B mRNA] (PMID 21795739)
- Estradiol promotes the reaction [the compound results in increased expression of IRS2 mRNA] (PMID 15949379)
- Estradiol promotes the reaction [the compound results in increased expression of IRS2 protein] (PMID 15949379)
- Estradiol promotes the reaction [the compound results in increased phosphorylation of IRS2 protein] (PMID 15949379)
- [the compound co-treated with Estradiol] results in increased expression of IRS2 mRNA (PMID 17404688)

Compound: Progesterone (MeSH D011374)
